SynGO synapse annotation of Abhd17c
GO-CAM causal activity model. Organism: Rattus norvegicus.
Rationale: Fig.8; "ABHD17 specifically mediates PSD-95 depalmitoylation in neurons. " - "When we simultaneously knocked-down ABHD17A, 17B, and 17C by the AAV-miRNA vector (Fig. 3E), ... Importantly, triple-knockdown of ABHD17 members apparently delayed PSD-95 depalmitoylation process (Fig. 8A, B) and significantly prolonged the half-life of palmitate on PSD-95 to 4.8 ± 1.3 h (Fig. 8D). When neurons were treated with 2-BP for 2 h, the intensity of synaptic PSD-95 clusters was significantly reduced (Fig. 8E,F), indicating rapid depalmitoylation of PSD-95 at local synapses. Consistent with biochemical data, this reduction of PSD-95 clusters was significantly suppressed in neurons in which ABHD17 members were knocked-down. " Fig.3: ABHD17C is also present in the PSD-95 fraction.. Experimental description: "Differential subcellular distribution of FLAG-tagged ABHD proteins and Lypla2. Note that some populations of ABHD17A localized at the postsynaptic membranes labeled by pan-Shank antibody (red) in 14 DIV rat hippocampal neurons." - "The cDNAs of rat ...ABHD17A (NM_001006983), ... ABHD17B (NM_146096), ABHD17C (NM_133722), ..."
Gene products: Abhd17c

Annotated activities:
1. activity of Abhd17c [RNAi, cell fractionation, cell-based assay, confocal microscopy, qualitative western immunoblotting: PMID 27307232]
   part of: regulation of postsynapse organization (occurs in glutamatergic synapse (part of hippocampal formation)) [PMID 27307232]